MNXR135064: S-Adenosyl-L-methionine:tRNA (cytosine-5-)-methyltransferase

Reaction: S-adenosyl-L-homocysteine + tRNA containing 5-methylcytosine = S-adenosyl-L-methionine + tRNA
Not balanced or not checked.
Compounds:
- S-adenosyl-L-homocysteine (MNXM1102167; chebi:57856), C14H20N6O5S, charge 0, SMILES NC1=NC=NC2=C1N=CN2[C@@H]1O[C@H](CSCC[C@H]([NH3+])C(=O)[O-])[C@@H](O)[C@H]1O
- tRNA containing 5-methylcytosine (MNXM9185; keggC:C04155), C20H32N3O20P3*2, charge 0, SMILES [*][C@@H]1O[C@H](COP(=O)(O)O[C@H]2[C@@H](O)[C@H](N3C=C(C)C(N)=NC3=O)O[C@@H]2COP(=O)(O)O[C@H]2[C@@H](O)[C@H]([*])O[C@@H]2COP(=O)(O)O)[C@@H](O)[C@H]1O
- S-adenosyl-L-methionine (MNXM1363767; chebi:59789), C15H23N6O5S, charge 1, SMILES C[S+](CC[C@H]([NH3+])C(=O)[O-])C[C@H]1O[C@@H](N2C=NC3=C2N=CN=C3N)[C@H](O)[C@@H]1O
- tRNA (MNXM91319; keggC:C00066), C15H25O16P2*3, charge 0, SMILES [*][C@@H]1O[C@H](COP(=O)(O)O[C@H]2[C@@H](O)[C@H]([*])O[C@@H]2COP(=O)(O)O[C@H]2[C@@H](O)[C@H]([*])O[C@@H]2CO)[C@@H](O)[C@H]1O
EC numbers: 2.1.1.29 (Transferred entry: 2.1.1.202, 2.1.1.203 and 2.1.1.204)

The same reaction in each source database:
- ModelSEED rxn05862 (S-Adenosyl-L-methionine:tRNA (cytosine-5-)-methyltransferase): S-Adenosyl-L-methionine + tRNA = S-Adenosyl-homocysteine + tRNA containing 5-methylcytosine
